Organism: Lactobacillus johnsonii (strain CNCM I-12250 / La1 / NCC 533)

Member: Phosphate acyltransferase, gene plsX (LJ_1529), UniProt Q74IP0, EC 2.3.1.274
  a fatty acyl-[ACP] + phosphate = an acyl phosphate + holo-[ACP] [RHEA:42292]
  Location: Cytoplasm
  Evidence for the pathway: by sequence model
Member: Glycerol-3-phosphate acyltransferase 1, gene plsY1 (LJ_0173), UniProt P60927, EC 2.3.1.275
  an acyl phosphate + sn-glycerol 3-phosphate = a 1-acyl-sn-glycero-3-phosphate + phosphate [RHEA:34075]
  Location: Cell membrane; Multi-pass membrane protein
  Function: Catalyzes the transfer of an acyl group from acyl-phosphate (acyl-PO(4)) to glycerol-3-phosphate (G3P) to form lysophosphatidic acid (LPA). This enzyme utilizes acyl-phosphate as fatty acyl donor, but not acyl-CoA or acyl-ACP.
  Evidence for the pathway: by sequence model
Member: Glycerol-3-phosphate acyltransferase 2, gene plsY2 (LJ_1169), UniProt P60928, EC 2.3.1.275
  an acyl phosphate + sn-glycerol 3-phosphate = a 1-acyl-sn-glycero-3-phosphate + phosphate [RHEA:34075]
  Location: Cell membrane; Multi-pass membrane protein
  Evidence for the pathway: by sequence model

Pathway: phospholipid metabolism (lipid metabolism) in Lactobacillus johnsonii (strain CNCM I-12250 / La1 / NCC 533).
